# NihR regulon

Organism: Lactobacillus sakei subsp. sakei 23K
Source: RegPrecise 3
Regulator type: Transcription factor
Regulation mode: activator
Size: 11 genes in 2 operons
Method: comparative genomics reconstruction; positions are relative to the first gene's start codon

Regulated operons:
- PF09861-PF00731-PF01969-PF01969-LSA0788-LSA0789-LSA0790. Site: TTGAACATTTGTTAAC at -148 (score 5). Genes: PF09861 (LSA0784): Conserved hypothetical protein, PF09861 family; PF00731 (LSA0785): Predicted enzyme, PF00731 family; PF01969 (LSA0786): Conserved hypothetical protein, PF01969 family; PF01969 (LSA0787): Conserved hypothetical protein, PF01969 family; LSA0788: Predicted glycerol uptake facilitator protein; LSA0789: Hypothetical protein; LSA0790: ATP-utilizing enzyme of the PP-loop superfamily.
- nihR-nikM-nikQ-nikO. Site: GTTAACAAATGTTCAA at -101 (score 5). Genes: nihR (LSA0783): Predicted transcriptional regulator for nickel homeostasis, Crp family; nikM (LSA0782): Nickel ECF transporter, substrate-binding protein; nikQ (LSA0781): Nickel ECF transporter, transmembrane component; nikO (LSA0780): Nickel ECF transporter, ATP-binding protein.

Biological process: Nickel homeostasis
Regulator family: CRP
Regulator locus tag: LSA0783
Regulog: NihR - Lactobacillaceae
